Curated chemical-gene interactions, Comparative Toxicogenomics Database
Organism: Apis mellifera

The compound results in increased activity of protein:
- HSTRPA (PMID 29445768)

Interactions in context:
- [the compound results in increased activity of HSTRPA protein] which results in increased uptake of Calcium (PMID 29445768)

Compound: decanoic acid (MeSH C031071)
